MNXR116175: Quercitrin 3-L-rhamnohydrolase

Reaction: beta-L-rhamnose + quercetin = quercitrin + H2O
Mass and charge balanced.
Compounds:
- beta-L-rhamnose (MNXM5074; chebi:27586), C6H12O5, charge 0, SMILES C[C@@H]1O[C@H](O)[C@H](O)[C@H](O)[C@H]1O
- quercetin (MNXM620; chebi:57694), C15H9O7, charge -1, SMILES O=C1C(O)=C(C2=CC(O)=C(O)C=C2)OC2=C1C(O)=CC([O-])=C2
- quercitrin (MNXM733344; chebi:58192), C21H19O11, charge -1, SMILES C[C@@H]1O[C@@H](OC2=C(C3=CC(O)=C(O)C=C3)OC3=CC([O-])=CC(O)=C3C2=O)[C@H](O)[C@H](O)[C@H]1O
- H2O (WATER; mnx:WATER), H2O, charge 0, SMILES [H]O[H]
EC numbers: 3.2.1.40 (alpha-L-rhamnosidase); 3.2.1.66 (Transferred entry: 3.2.1.40)

The same reaction in each source database:
- MetaCyc QUERCITRINASE-RXN: H2O + quercitrin => quercetin + beta-L-rhamnopyranose
- ModelSEED rxn15335 (Quercitrin 3-L-rhamnohydrolase; R02436): H2O + Quercitrin = Quercetin + beta-L-Rhamnose
